tetracenomycin C biosynthesis

Source: MetaCyc pathway diagram

Identifier: PWY-7485

Processes:
1. malonyl-CoA + H2O + 9 H+ => CO2 + coenzyme A + 3,5,7,9,11,13,15,17,19-nonaoxoicosanoate
   catalysed by: jadomycin polyketide synthase complex (JadA, JadB, JadC); tetracenomycin C polyketide synthase complex (TcmK, TcmL, TcmM); elloramycin polyketide synthase complex (ElmL, ElmM, ElmK)
2. 3,5,7,9,11,13,15,17,19-nonaoxoicosanoate => 2 H2O + 3,5-dioxo-6-[4,5,7-trihydroxy-3-(3-oxobutanoyl)naphthalen-2-yl]hexanoate
   catalysed by: elloramycin aromatase; TcmN
3. 3,5-dioxo-6-[4,5,7-trihydroxy-3-(3-oxobutanoyl)naphthalen-2-yl]hexanoate => tetracenomycin F2 + H2O
   catalysed by: TcmJ; ElmJ
4. tetracenomycin F2 => tetracenomycin F1 + H2O
   catalysed by: TcmI; ElmI
5. O2 + tetracenomycin F1 => H+ + H2O + tetracenomycin D3
   catalysed by: ElmH; TcmH
6. SAM + tetracenomycin D3 => tetracenomycin B3 + SAH
   catalysed by: tetracenomycin D3 3-O-methyltransferase; TcmN
7. tetracenomycin B3 + SAM => SAH + H+ + tetracenomycin E
   catalysed by: TcmO
8. SAM + tetracenomycin E => SAH + tetracenomycin A2
   catalysed by: TcmP
9. 2 O2 + tetracenomycin A2 + 2 H+ + 2 NADPH => 2 NADP+ + H2O + tetracenomycin C
   catalysed by: TcmG
